Pathway: methylglyoxal degradation
Organism: Synechococcus sp. (strain CC9605)

Class: Secondary metabolite metabolism

Sub-pathway: (R)-lactate from methylglyoxal
Step 2 of 2: Hydroxyacylglutathione hydrolase, gene gloB (Syncc9605_0966), UniProt Q3AL08, EC 3.1.2.6
  an S-(2-hydroxyacyl)glutathione + H2O = a 2-hydroxy carboxylate + glutathione + H(+) [RHEA:21864]
  Cofactors: Zn(2+)
  Function: Thiolesterase that catalyzes the hydrolysis of S-D-lactoyl-glutathione to form glutathione and D-lactic acid.
  Evidence for the pathway: by sequence model
